Organism: Bordetella petrii (strain ATCC BAA-461 / DSM 12804 / CCUG 43448 / CIP 107267 / Se-1111R)

Sub-pathway: dUMP from dCTP (dUTP route)
Step 1 of 2: dCTP deaminase, gene dcd (Bpet4091), UniProt A9I7R5, EC 3.5.4.13
  dCTP + H2O + H(+) = dUTP + NH4(+) [RHEA:22680]
  Function: Catalyzes the deamination of dCTP to dUTP.
  Evidence for the pathway: by sequence model

Pathway: dUMP biosynthesis (pyrimidine metabolism) in Bordetella petrii (strain ATCC BAA-461 / DSM 12804 / CCUG 43448 / CIP 107267 / Se-1111R).
